Pathway: chorismate biosynthesis
Organism: Ruegeria sp. (strain TM1040) (Silicibacter sp.)

Class: Metabolic intermediate biosynthesis

Sub-pathway: chorismate from D-erythrose 4-phosphate and phosphoenolpyruvate
Step 2 of 7: 3-dehydroquinate synthase, gene aroB (TM1040_1432), UniProt Q1GGQ1, EC 4.2.3.4
  7-phospho-2-dehydro-3-deoxy-D-arabino-heptonate = 3-dehydroquinate + phosphate [RHEA:21968]
  Cofactors: Co(2+), Zn(2+), NAD(+)
  Location: Cytoplasm
  Evidence for the pathway: by sequence model
Step 3 of 7: 3-dehydroquinate dehydratase, gene aroQ (TM1040_0337), UniProt Q1GJU6, EC 4.2.1.10
  3-dehydroquinate = 3-dehydroshikimate + H2O [RHEA:21096]
  Function: Catalyzes a trans-dehydration via an enolate intermediate.
  Evidence for the pathway: by sequence model
Step 4 of 7: Shikimate dehydrogenase (NADP(+)), gene aroE (TM1040_2860), UniProt Q1GCM4, EC 1.1.1.25
  shikimate + NADP(+) = 3-dehydroshikimate + NADPH + H(+) [RHEA:17737]
  Evidence for the pathway: by sequence model
Step 6 of 7: 3-phosphoshikimate 1-carboxyvinyltransferase, gene aroA (TM1040_0199), UniProt Q1GK84, EC 2.5.1.19
  3-phosphoshikimate + phosphoenolpyruvate => 5-O-(1-carboxyvinyl)-3-phosphoshikimate + phosphate [RHEA:21256]
  Location: Cytoplasm
  Evidence for the pathway: by sequence model
Step 7 of 7: Chorismate synthase, gene aroC (TM1040_2819), UniProt Q1GCR5, EC 4.2.3.5
  5-O-(1-carboxyvinyl)-3-phosphoshikimate = chorismate + phosphate [RHEA:21020]
  Cofactors: FMNH2
  Function: Catalyzes the anti-1,4-elimination of the C-3 phosphate and the C-6 proR hydrogen from 5-enolpyruvylshikimate-3-phosphate (EPSP) to yield chorismate, which is the branch point compound that serves as the starting substrate for the three terminal pathways of aromatic amino acid biosynthesis. This reaction introduces a second double bond into the aromatic ring system.
  Evidence for the pathway: by sequence model
